Cisplatin
Danio rerio, Comparative Toxicogenomics Database, MeSH D002945

Cisplatin results in increased expression of mRNA:
- atf3, egr1, fosab (PMID 32040193)

Cisplatin results in increased activity of protein:
- casp3a (PMID 33245977)

Effects on cell and tissue processes:
- Quercetin inhibits the reaction [Cisplatin results in increased apoptotic body], in Embryo, Nonmammalian (PMID 25591968)
- Cisplatin results in increased apoptotic process, in Embryo, Nonmammalian (PMID 25591968)
- Cisplatin results in increased cell death, in Lateral Line System, Cells (PMID 34089817)
- Cisplatin results in decreased neuromast hair cell development, in Embryo, Nonmammalian (PMID 25591968)
- Quercetin inhibits the reaction [Cisplatin results in decreased neuromast hair cell development], in Embryo, Nonmammalian (PMID 25591968)
- Cisplatin affects neuromast hair cell morphogenesis, in Embryo, Nonmammalian (PMID 25591968)
- Cisplatin results in decreased neuromast hair cell morphogenesis, in Sense Organs (PMID 33245977)
- Quercetin inhibits the reaction [Cisplatin affects neuromast hair cell morphogenesis], in Embryo, Nonmammalian (PMID 25591968)
- acetovanillone inhibits the reaction [Cisplatin results in increased positive regulation of epithelial cell apoptotic process], in Lateral Line System, Mechanoreceptors (PMID 22147442)
- Cisplatin results in increased positive regulation of epithelial cell apoptotic process, in Lateral Line System, Mechanoreceptors (PMID 22147442)
- Cisplatin affects reactive nitrogen species metabolic process, in Sense Organs (PMID 33245977)
- [Cisplatin affects reactive nitrogen species metabolic process] which results in increased abundance of 3-nitrotyrosine, in Sense Organs (PMID 33245977)
